Organism: Homo sapiens
Source: PhosphoSitePlus regulatory sites

Modified sites with a known effect (10):
- Y9 phosphorylation: ARTTSQLyDAVPIQS | function: protein degradation; molecular association, regulation; phosphorylation; enzymatic activity, induced | process: transcription, altered | protein binding: HSP90A (induced); Src (induced) | note: phosphorylation of PDK1 Y373/376; inhibits p53 promoter transcription | PMID 12738763; 18024423
- S64 phosphorylation: EPRPGAGsLQHAQPP | function: protein stabilization | note: T cell activation, IL-2 production, enhances TCR/CD28 mediated NF-KB activit | PMID 28152304
- S241 phosphorylation: SKQARANsFVGTAQY | domain Pkinase | function: molecular association, regulation; phosphorylation; enzymatic activity, induced | process: carcinogenesis, induced; cell growth, induced; apoptosis, inhibited; autophagy, inhibited; signaling pathway regulation | protein binding: 14-3-3 theta (induced); 14-3-3 eta (induced) | note: induces Akt/mTOR signalling | PMID 10455013; 12177059; 14623982; 16780920; 21118801; 21308747; 22080480; 25384981; 27002159; 33755959; 35564180; 35884549; 36418288
- T354 phosphorylation: WENLHQQtPPKLTAY | function: molecular association, regulation; enzymatic activity, inhibited | process: apoptosis, altered; cell growth, inhibited; signaling pathway regulation | protein binding: 14-3-3 beta (induced); STRAP (disrupted) | note: alleviates PDK1-mediated supression of apoptosis | PMID 22544756
- Y373 phosphorylation: SEDDEDCyGNYDNLL | function: enzymatic activity, induced | process: apoptosis, altered | PMID 11481331; 20044479; 20643654
- Y376 phosphorylation: DEDCYGNyDNLLSQF | function: enzymatic activity, induced | process: apoptosis, altered | PMID 11481331; 20044479; 20643654
- S394 phosphorylation: QVSSSSSsHSLSASD | process: apoptosis, altered; cell growth, altered | PMID 19920149
- S396 phosphorylation: SSSSSSHsLSASDTG | function: intracellular localization | process: transcription, altered | note: regulates nuclear accumulation and inhibits transcription through FOXO3a | PMID 15743829
- S398 phosphorylation: SSSSHSLsASDTGLP | process: apoptosis, altered; cell growth, altered | PMID 19920149
- T513 phosphorylation: PEAKNFKtFFVHTPN | domain PH_3 | function: molecular association, regulation; intracellular localization; protein conformation; enzymatic activity, induced | protein binding: PDK1 (disrupted) | other binding: Other (disrupted) | note: lowers affinity for PIP3 binding | PMID 20978239; 23745598

Protein: PDPK1 (3-phosphoinositide dependent protein kinase 1)
Protein type: EC 2.7.11.1; KINASE; Kinase, protein; Nuclear receptor co-regulator; Protein kinase, AGC; Protein kinase, Ser/Thr (non-receptor)
UniProt: O15530
